Organism: Homo sapiens
Source: CORUM
Cell line: HCT116 cells
Purification: coimmunoprecipitation
Reference: PMID 16845383

Subunits (3):
- MDM2 (MDM2 proto-oncogene): E3 ubiquitin-protein ligase Mdm2
- DAXX (death domain associated protein): Death domain-associated protein 6
- USP7 (ubiquitin specific peptidase 7): Ubiquitin carboxyl-terminal hydrolase 7

Complex: DAXX-MDM2-USP7 complex
Functions: nucleoplasm; DNA repair; regulation of proteasomal protein catabolic process
